Type: peptide

Targets:
1. CCR3 [CCR3] (antagonist, selective; human)
2. CXCR3 [CXCR3] (agonist, full agonist, selective; pKi 7.8-9.8; human; PMID 9660793, 15761110)

Ligand: CXCL10